Organism: Bacillus subtilis 168
Source: SubtiWiki

Genes in order:
1. ypbS (BSU_22020): unknown
2. ypzF (BSU_22019): unknown

Sigma factor: sigA

Operon: ypbS to ypzF operon
